Idiopathic arterial calcification of infancy
Organism: Homo sapiens
Source: DisGeNet, disease

Members (2):
- ABCC6, ENPP1